L-methionine biosynthesis via salvage pathway in Staphylococcus aureus (strain MRSA252)

Class: Amino-acid biosynthesis

Sub-pathway: S-methyl-5-thio-alpha-D-ribose 1-phosphate from S-methyl-5'-thioadenosine (hydrolase route)
Step 1 of 2: 5'-methylthioadenosine/S-adenosylhomocysteine nucleosidase, gene mtnN (SAR1676), UniProt Q6GGA2, EC 3.2.2.9
  S-adenosyl-L-homocysteine + H2O = S-(5-deoxy-D-ribos-5-yl)-L-homocysteine + adenine [RHEA:17805]
  S-methyl-5'-thioadenosine + H2O = 5-(methylsulfanyl)-D-ribose + adenine [RHEA:13617]
  5'-deoxyadenosine + H2O => 5-deoxy-D-ribose + adenine [RHEA:29859]
  Function: Catalyzes the irreversible cleavage of the glycosidic bond in both 5'-methylthioadenosine (MTA) and S-adenosylhomocysteine (SAH/AdoHcy) to adenine and the corresponding thioribose, 5'-methylthioribose and S-ribosylhomocysteine, respectively. Also cleaves 5'-deoxyadenosine, a toxic by-product of radical S-adenosylmethionine (SAM) enzymes, into 5-deoxyribose and adenine.
  Evidence for the pathway: by sequence model
